# Estrogen sulfotransferase (MIP25022p1, St2, UniProt E0R912)

Organism: not recorded
EC: 2.8.2.-
Copies in the complex: 2

## Reactions catalysed
Estrone + Phosphoadenosine phosphosulfate => Estrone sulfate + Adenosine 3',5'-diphosphate